MNXR185968: D-aminoacyl-tRNA deacylase

Reaction: a glycyl-[tRNAGly] (MNXM162943) + H2O (WATER) = glycine (MNXM29) + a tRNAAla (MNXM89576)
Not balanced or not checked.
Compounds:
- a glycyl-[tRNAGly] (MNXM162943; metacycM:Charged-GLY-tRNAs), C30H38N12O22P3*, charge -2, SMILES [*]OP(=O)([O-])OC[C@H]1O[C@@H](N2C=CC(N)=NC2=O)[C@H](O)[C@@H]1OP(=O)([O-])OC[C@H]1O[C@@H](N2C=CC(N)=NC2=O)[C@H](O)[C@@H]1OP(=O)([O-])OC[C@H]1O[C@@H](N2C=NC3=C(N)N=CN=C32)[C@H](OC(=O)C[NH3+])[C@@H]1O
- H2O (WATER; mnx:WATER), H2O, charge 0, SMILES [H]O[H]
- glycine (MNXM29; chebi:57305), C2H5NO2, charge 0, SMILES [NH3+]CC(=O)[O-]
- a tRNAAla (MNXM89576; metacycM:ALA-tRNAs), C28H34N11O21P3*, charge -3, SMILES [*]OP(=O)([O-])OC[C@H]1O[C@@H](N2C=CC(N)=NC2=O)[C@H](O)[C@@H]1OP(=O)([O-])OC[C@H]1O[C@@H](N2C=CC(N)=NC2=O)[C@H](O)[C@@H]1OP(=O)([O-])OC[C@H]1O[C@@H](N2C=NC3=C(N)N=CN=C32)[C@H](O)[C@@H]1O
EC numbers: 3.1.1.96 (D-aminoacyl-tRNA deacylase)

The same reaction in each source database:
- MetaCyc RXN-19726: a glycyl-[tRNAAla] + H2O => glycine + a tRNAAla + H+
- ModelSEED rxn44852: H2O + Charged-GLY-tRNAs = Glycine + H+ + ALA-tRNAs
